MNXR114810: malonyl-CoA:malonamoyl-[acyl-carrier protein] malonyltransferase

Reaction: 8 malonyl-CoA (MNXM1106093) + Malonamoyl-[acyl-carrier protein] (MNXM164900) = 8 CO2 (MNXM13) + 8 CoA (MNXM727276) + 18-Carbamoyl-3,5,7,9,11,13,15,17-octaoxo-octadecanoyl-[acp] (MNXM7594)
Not balanced or not checked.
EC numbers: 2.3.1.260 (tetracycline polyketide synthase)

The same reaction in each source database:
- KEGG R11516 (malonyl-CoA:malonamoyl-[acyl-carrier protein] malonyltransferase): Malonamoyl-[acyl-carrier protein] + 8 Malonyl-CoA <=> 18-Carbamoyl-3,5,7,9,11,13,15,17-octaoxooctadecanoyl-[acp] + 8 CO2 + 8 CoA
